Organism: Homo sapiens

Complexes listed under this subunit:
1. Caspase 7 complex: [this subunit] x4 [ComplexPortal, PDB, SIGNOR; PMID 11701129, 14755292, 19782763; PDB:5k20, PDB:8dj3, PDB:1shl, PDB:2qlf, PDB:4fdl, PDB:4lsz, PDB:4hq0, PDB:2ql9]

Subunit: CASP7